Reaction: beta-alanyl-L-lysine + H(+) + ADP + phosphate = L-lysine + beta-alanine + ATP
Mass and charge balanced.
Compounds:
- beta-alanyl-L-lysine (MNXM1103780; chebi:143161), C9H20N3O3, charge 1, SMILES [NH3+]CCCC[C@H](NC(=O)CC[NH3+])C(=O)[O-]
- H(+) (MNXM1; mnx:PROTON), H, charge 1, SMILES [H+]
- ADP (MNXM40333; chebi:456216), C10H12N5O10P2, charge -3, SMILES NC1=NC=NC2=C1N=CN2[C@@H]1O[C@H](COP(=O)([O-])OP(=O)([O-])[O-])[C@@H](O)[C@H]1O
- phosphate (MNXM9; chebi:43474), HO4P, charge -2, SMILES [H]OP(=O)([O-])[O-]
- L-lysine (MNXM1364268; chebi:32551), C6H15N2O2, charge 1, SMILES [NH3+]CCCC[C@H]([NH3+])C(=O)[O-]
- beta-alanine (MNXM144; chebi:57966), C3H7NO2, charge 0, SMILES [NH3+]CCC(=O)[O-]
- ATP (MNXM3; chebi:30616), C10H12N5O13P3, charge -4, SMILES NC1=NC=NC2=C1N=CN2[C@@H]1O[C@H](COP(=O)([O-])OP(=O)([O-])OP(=O)([O-])[O-])[C@@H](O)[C@H]1O

The same reaction in each source database:
- KEGG: ATP + L-Lysine + beta-Alanine <=> ADP + Orthophosphate + beta-Alanyl-L-lysine
- Rhea: beta-alanine + L-lysine + ATP = beta-alanyl-L-lysine + ADP + phosphate + H(+)
- ModelSEED: ATP + L-Lysine + beta-Alanine = ADP + Phosphate + H+ + beta-Alanyl-L-lysine

Names: L-lysine:beta-alanine ligase (ADP-forming); carnosine synthase
EC numbers: 6.3.2.11 (carnosine synthase)
Source identifiers: KEGG R00910, Rhea 59584, ModelSEED rxn39275
MetaNetX MNXR106743
